Pathway figure: Pathways of methanogenesis: hydrogenotrophic (double-lined               arrows), aceticlastic (solid arrows) and methylotrophic (broken               gray arrows)
Paper: Higher-level classification of the Archaea: evolution of methanogenesis and methanogens. Éric Bapteste, et al. Archaea. 2005 May;1(5):353-363. PMC2685549, F1

Caption: Pathways of methanogenesis: hydrogenotrophic (double-lined arrows), aceticlastic (solid arrows) and methylotrophic (broken gray arrows). The hydrogenotrophic pathway can operate from formate or H2/CO2, obtaining reducing potential from formate or H2, respectively. The aceticlastic pathway obtains electrons from the oxidation of CO produced by the splitting of acetate. The methylotrophic pathway can operate in two ways: (1) the methylated C-1 compound is a source for a methyl group as well as electrons (one molecule oxidized to CO2 provides electrons for three molecules to be reduced to methane, dotted green arrows); and (2) the methylated C-1 compound is reduced to methane using electrons from H2. The names of the proteins studied here are indicated on the pathway. For the synthesis of the cofactors, mptH plays a role in the biosynthesis of tetrahydrofolate of M. jannaschii, and mptN is involved in the biosynthesis of methanopterin. Both tetrahydrofolate and methanopterin are intermediate C1 carriers in methanogenesis. The biosynthesis of the coenzyme F420 rests on the cof enzymes (cofC, cofD, cofE, cofG and cofH). The aks enzymes (aksA, aksD, aksE and aksF) participate in 2-oxoacid elongation steps of coenzyme B9 biosynthesis, which partners with coenzyme M in the final step of methanogenesis. This lastcoenzyme is the smallest known organic cofactor, but an essential terminal methyl carrier during methanogenesis and is produced by the com enzymes (comA, comB, comC, comD and comE) ().
